IMP biosynthesis via de novo pathway in Synechococcus sp. (strain RCC307)

Class: Purine metabolism

Sub-pathway: N(2)-formyl-N(1)-(5-phospho-D-ribosyl)glycinamide from N(1)-(5-phospho-D-ribosyl)glycinamide (formate route)
Step 1 of 1: Formate-dependent phosphoribosylglycinamide formyltransferase, gene purT (SynRCC307_2528), UniProt A5GX22, EC 6.3.1.21
  N(1)-(5-phospho-beta-D-ribosyl)glycinamide + formate + ATP => N(2)-formyl-N(1)-(5-phospho-beta-D-ribosyl)glycinamide + ADP + phosphate + H(+) [RHEA:24829]
  Evidence for the pathway: by sequence model

Sub-pathway: 5-amino-1-(5-phospho-D-ribosyl)imidazole from N(2)-formyl-N(1)-(5-phospho-D-ribosyl)glycinamide
Step 2 of 2: Phosphoribosylformylglycinamidine cyclo-ligase, gene purM (SynRCC307_2071), UniProt A5GVR5, EC 6.3.3.1
  2-formamido-N(1)-(5-O-phospho-beta-D-ribosyl)acetamidine + ATP = 5-amino-1-(5-phospho-beta-D-ribosyl)imidazole + ADP + phosphate + H(+) [RHEA:23032]
  Location: Cytoplasm
  Evidence for the pathway: by sequence model
